Caption: The classical complement cascade can result in an opsonization, or marking of cells for phagocytosis, and lysis of bacteria. It can also result in an augmented inflammatory response. A. Effect of aging on complement component activation. B. Effect of RLX on reversal of complement activity. Red boxes indicate significant alterations of specific complement components. Red and blue thermometer markers next to specific components indicate increased and decreased component expression, respectively. For key describing complement components, see https://portal.genego.com/help/MC_legend.pdf.
Paper: Relaxin reverses inflammatory and immune signals in aged hearts. Brian Martin, et al. PLoS One. 2018;13(1):e0190935. PMC5773192, F5
Pathway figure: Relaxin reverses inflammatory and immune signals in aged hearts
